Organism: Homo sapiens
Source: UniProt keyword, keyword

Members (45):
- ATF6, ATF6B, CHAC1, CREB3, CREB3L1, CREB3L2, CREB3L3, CREB3L4, CREBRF, DAB2IP, DDIT3, DERL1, DERL2, DNAJB9, DNAJC3, EDEM1, EDEM2, EDEM3, EIF2AK3, ERN1, ERP27, FAF2, FBXO6, FICD, HERPUD1, HERPUD2, JKAMP, KBTBD6, MANF, MFN2, PARP16, PIGBOS1, QRICH1, SERP1, SERP2, THBS1, THBS4, TMBIM6, TMEM129, TRAM1, UBE2J2, UBXN4, VAPB, XBP1, YOD1

Category: Unfolded protein response